RAD9A (RAD9 homolog A (S. pombe))
Signalling relations curated in SPIKE. Organism: Homo sapiens.

- Member of: 911-complex (complex); RAD9 [nucleoplasm] (family)
- Upstream: RAD18 activates (+) RAD9A by physical interaction. Human RAD18 interacts with ubiquitylated chromatin components and facilitates RAD9 recruitment to DNA double strand breaks 

Akiko Inagaki, Esther Sleddens-Linkels, Wiggert A. van Cappellen, Richard G. Hibbert , Titia K. Sixma, Jan H. J. Hoeijmakers, J. Anton Grootegoed1, and Willy M. Baarends
- Upstream: ATM regulates (effect not stated) RAD9A by phosphorylation. Ser272 [Chen MJ 2001, PMID 11278446]
- Upstream: ABL1 inhibits (-) RAD9A by phosphorylation [Colicelli 2010, PMID 20841568] [Yoshida 2002, PMID 11971963]
- Interacts with: BCL2L1 (IP) [PMID 16189514]; RAD17 (IP) [PMID 16189514]; RAD1 (IP) [PMID 16189514]; AR (IP) [PMID 16713569]; HUS1 (IP) [PMID 16189514]; PCNA (IP) [PMID 16189514]; TOPBP1 (IP) [PMID 17006541]; HDAC1 (IP) [PMID 16189514]; CHEK2 (IP) [PMID 16189514]; DNAJC7 (IP) [PMID 16189514]